trichostatin A (part 1 of 20)
Homo sapiens, Comparative Toxicogenomics Database, MeSH C012589

Trichostatin A results in increased expression of mRNA:
- A2M, AAK1, ABAT, ABCA13, ABCA5, ABCB1, ABCG2, ABHD15, ABHD3, ABHD6, ACAD11, ACKR3, ACP3, ACSF2, ACSL1, ACSL3, ACSM3, ACTR2, ACVR1C, ADAM12, ADAM28, ADAMTS1, ADAMTS17, ADAMTS19, ADAMTS3, ADAMTS5, ADAMTS6, ADCK2, ADCY7, ADCY9, ADCYAP1R1, ADGRB3, ADGRE2, ADGRG6, ADGRL4, ADK, ADM, ADRA2A, ADRB1, ADRB2, AFAP1L1, AFAP1L2, AFF3, AFF4, AFG3L2, AGAP4, AGPAT3, AHI1, AHNAK, AJAP1, AK4, AK7, AKAP10, AKR1C1, AKR1C2, AKR1C3, ALCAM, ALDH1A3, ALDH1L2, ALDOA, ALKAL2, ALPK2, ALX1, AMER2, AMIGO2, AMN1, AMOT, AMPH, ANG, ANGPT1, ANK2, ANK3, ANKDD1A, ANKH, ANKLE1, ANKRD1, ANKRD18A, ANKRD22, ANKRD28, ANKRD29, ANKRD36B, ANKRD46, ANKRD6, ANO3, ANO4, ANO5, ANTXR1, ANTXR2, ANXA1, ANXA11, ANXA2, ANXA2P1, ANXA2P2, ANXA2P3, ANXA3, ANXA4, ANXA9, AOPEP, AP1M2, AP2B1, APBB2, APC, APCDD1, APLF, APOBEC3B, APOBEC3G, APPBP2, AQP4, ARAP2, AREG, ARF1, ARHGAP18, ARHGAP24, ARHGAP26, ARHGAP28, ARHGAP29, ARHGAP6, ARHGAP8, ARHGEF3, ARHGEF37, ARID5B, ARL6, ARMC8, ARPC1B, ARRB1, ARRDC4, ARSJ, ASAP1, ASAP2, ASB2, ASB9, ASCL1, ASPHD2, ASS1, ASTN2, ASXL1, ASXL2, ASXL3, ATF7IP, ATF7IP2, ATM, ATP10B, ATP10D, ATP13A4, ATP1A2, ATP23, ATP2B4, ATP2C2, ATP6V0A4, ATP6V0D2 (PMID 24935251)
- ATP6V1H, ATP8A1, ATP8B1, ATRNL1, ATXN1, AXIN2, B2M, B3GALNT2, B3GAT2, BACE2, BAG2, BAMBI, BANK1, BAZ1A, BBS7, BBX, BCAR3, BCDIN3D, BCHE, BCL11A, BCL11B, BCL2, BCL2L11, BDNF, BEND4, BEND7, BGN, BHLHE40, BHMT, BID, BIK, BIRC3, BMP4, BMP5, BMP7, BMPER, BMPR1B, BNC1, BNC2, BNIP3, BNIPL, BOC, BOK, BORCS8-MEF2B, BRI3BP, BRINP1, BSPRY, BTG3, BTN3A2, C11orf52, C11orf87, C12orf56, C14orf132, C14orf39, C1GALT1, C1QTNF2, C1RL, C3orf52, C3orf70, C4orf33, C5orf47, C6orf163, C8orf34, C8orf44, C9orf40, CA12, CA13, CA3, CA8, CABP7, CACNA1A, CACNA1B, CACNA1G, CACNA2D3, CACYBP, CADPS, CALB2, CALCA, CALCB, CALCRL, CALD1, CALU, CAMK4, CAMTA1, CASP7, CASP8, CAST, CAV1, CAV2, CAVIN2, CBLN1, CBR4, CBS, CBX7, CCBE1, CCDC110, CCDC140, CCDC15, CCDC172, CCDC18, CCDC3, CCDC39, CCDC68, CCDC69, CCDC82, CCDC85A, CCDC90B, CCDC91, CCL26, CCN3, CCNA1, CCND1, CCNE1, CCPG1, CCSER1, CD109, CD1D, CD24, CD302, CD44, CD47, CD58, CD74, CD83, CD9, CD99, CDC14B, CDC42EP5, CDC42SE1, CDCA7, CDCA7L, CDH1, CDH10, CDH11, CDH18, CDH19, CDH23, CDH3, CDH6, CDK5R1, CDK6, CDON, CDS1, CEACAM1, CEBPB, CEBPD, CELF5, CEP126, CEP15, CEPT1 (PMID 24935251)
- CFAP20DC, CFAP263, CFAP300, CFAP44, CFAP95, CFAP96, CFDP1, CFH, CFTR, CGA, CGNL1, CHCHD2, CHCHD4, CHCHD7, CHD1L, CHD9, CHGB, CHL1, CHM, CHN2, CHPT1, CHRFAM7A, CHRM3, CHRNA3, CHRNA9, CHST15, CHST3, CHST4, CHST6, CHST9, CHSY1, CHSY3, CLASP2, CLCN4, CLCN5, CLDN1, CLDN10, CLDN11, CLDN23, CLDN4, CLDN7, CLEC11A, CLGN, CLIC5, CLIC6, CLMN, CLU, CLYBL, CMTM7, CNKSR2, CNKSR3, CNMD, CNOT6L, CNOT7, CNPY2, CNR1, CNRIP1, CNTLN, CNTN1, CNTN3, COBL, COBLL1, COL11A1, COL11A2, COL13A1, COL14A1, COL1A1, COL1A2, COL21A1, COL23A1, COL27A1, COL2A1, COL4A3, COL4A4, COL5A1, COL5A2, COL5A3, COL6A1, COL9A3, COLEC12, CORO2A, CPE, CPEB1, CPM, CPNE4, CPVL, CPXM2, CR1, CR1L, CRABP1, CRABP2, CRACD, CREB3L2, CRIM1, CRIP1, CRISPLD1, CRISPLD2, CROT, CRYBG1, CRYGS, CSF2RA, CSH1, CSH2, CSPP1, CSRP1, CSTF3, CTBP2, CTBS, CTDSPL, CTHRC1, CTNNB1, CTSC, CTSV, CTSZ, CUX2, CUZD1, CXCL1, CXCL14, CXCL2, CXCL5, CXCL6, CXCL8, CXCR4, CXXC5, CYB5A, CYP26A1, CYP26B1, CYP2R1, CYP2U1, CYP39A1, CYP4X1, CYRIA, CYS1, CYTL1, DAAM1, DAAM2, DAB2, DACH1, DACH2, DACT1, DCAF10, DCAF12L1, DCAF4, DCAF4L1, DCBLD1, DCC, DCLK1, DCP2, DCX, DDHD1 (PMID 24935251)
- DDIT4, DDX50, DECR1, DEF6, DENND1B, DENND4A, DENND4B, DENND5B, DEPDC7, DEPTOR, DET1, DGKE, DGKI, DHFR2, DHTKD1, DISC1, DISP1, DKK2, DLC1, DLEU2, DLG1, DLGAP1, DLL1, DLX1, DLX2, DLX3, DLX4, DLX5, DMD, DMXL2, DNAI4, DNAJC1, DNAJC12, DNAJC6, DNER, DNM3, DOCK11, DOCK2, DOCK4, DOCK9, DOK5, DORIP1, DPPA5, DPY19L2, DPY19L2P2, DPYD, DRAM1, DRC11, DSC2, DSC3, DSEL, DSG2, DSP, DTD2, DTNA, DUSP1, DUSP5, DYNC1I1, DZIP3, EBF1, ECHDC3, ECI2, ECPAS, EDN1, EDNRA, EDNRB, EEA1, EEF2K, EFEMP1, EFNA1, EFNB2, EGFL6, EGFL8, EGFLAM, EGFR, EGR2, EGR3, EHD3, EHHADH, EIF2AK3, EIF3M, EIF4EBP1, EIF5A, ELAC1, ELAVL3, ELF1, ELF3, ELF5, ELK3, ELL2, ELMOD1, ELOVL1, ELOVL2, ELOVL6, ELOVL7, EML4, EML6, EMP1, EMP2, ENC1, ENDOD1, ENDOG, ENO1, ENOSF1, ENOX1, ENPEP, ENPP2, ENPP4, ENPP5, EOGT, EPAS1, EPB41L3, EPB41L4A, EPB41L4B, EPB41L5, EPCAM, EPHA1, EPHA4, EPHA7, EPN3, EPOP, EPOR, EPPK1, EPS8, EPS8L2, EPSTI1, ERBB3, ERCC4, ERMP1, ERO1A, ERP27, ESRP1, ESRP2, ESRRG, ESYT2, ETNK1, ETNPPL, ETS1, ETV5, EVA1A, EXOC4, EXPH5, EYA1, EYA2, EYA4, EZR, F2R, F2RL1, F5, FA2H (PMID 24935251)
- FABP5, FABP7, FAH, FAM110B, FAM110C, FAM114A1, FAM120A, FAM120B, FAM124A, FAM133B, FAM135A, FAM13C, FAM149A, FAM149B1, FAM162A, FAM162B, FAM184A, FAM201A, FAM241A, FAM3C, FAM43A, FAM53A, FAM89A, TSLIG3A, FARSB, FAT4, FBLN1, FBLN2, FBN2, FBRSL1, FBXL16, FBXL21P, FBXL3, FBXL4, FBXO2, FBXO43, FBXO9, FERMT1, FEZ1, FGD5, FGF18, FGF4, FGF9, FGFBP3, FIGN, FILIP1, FKBP14, FKBP7, FLI1, FLNB, FLRT1, FLRT2, FLT1, FLVCR2, FMN2, FMO1, FMR1, FN1, FNIP1, FNIP2, FOXC1, FOXD3, FOXG1, FOXH1, FOXO1, FOXQ1, FREM1, FREM2, FRMD3, FRMD4A, FRMD4B, FSTL1, FTL, FTX, FUT4, FUT9, FXYD3, FXYD5, FYN, FZD10, FZD4, FZD7, G3BP1, GABRA1, GABRA5, GABRB2, GABRB3, GABRG2, GABRP, GAD1, GADD45A, GADD45B, GALE, GALNT10, GALNT18, GALNT3, GALNTL5, GAP43, GART, GAS2, GAS5, GAS7, GASK1B, GATA2, GATA3, GBX2, GCH1, GCM2, GDAP1, GDF10, GDF15, GDPD1, GEM, GFPT2, GFRA1, GFRA3, GHR, GJA3, GJB2, GK5, GKAP1, GLB1L3, GLCE, GLI3, GLMN, GLRB, GLRX, GLRX2, GLS, GLT8D2, GLYATL1, GLYR1, GM2A, GNAI1, GNAS, GNG11, GNG2, GNGT1, GOLGA4, GOLGA8A, GOLGA8B, GOPC, GPATCH2, GPATCH4, GPD1L, GPI, GPM6A, GPM6B, GPNMB, GPR137B (PMID 24935251)
- GPR137C, GPR157, GPR158, GPR160, GPR161, GPR37, GPR85, GPRASP1, GPSM2, GRAMD1C, GRAMD2B, GRAMD4, GRB14, GREB1, GREM1, GRHL1, GRHL2, GRHL3, GRIA1, GRIA2, GRIA3, GRIA4, GRIK2, GRK5, GSAP, GSN, GSPT1, GSTM3, GSTO1, GTF2H2B, GUCY1B1, GUCY2C, GULP1, GYPC, H2AJ, HACD1, HACD4, HAPLN1, HAS2, HAS3, HBS1L, HCK, HEBP1, HECA, HELQ, HERC4, HERC5, HERPUD2, HES1, HES2, HES4, HEY1, HGF, HHEX, HHIP, HK1, HK2, HLA-B, HLA-C, HLA-DPA1, HLA-DPB2, HLA-DQB1, HMCN1, HMGA2, HMOX2, HNMT, HNRNPA1, HOPX, HPDL, HPSE, HRK, HS3ST1, HS3ST2, HS3ST5, HS6ST2, HSD11B2, HSDL2, HSPA12A, HSPA2, HSPA4L, HSPG2, HTR2C, IAPP, ICAM3, ID1, ID2, ID4, IDH3A, IDS, IER3, IER5, IER5L, IFFO2, IFI16, IFI6, IFIH1, IFIT1, IFIT3, IFIT5, IFT70A, IGDCC3, IGF2, IGFBP5, IGFBP7, IGFBPL1, IGSF10, IGSF11, IKZF2, IL10RB, IL11, IL13RA1, IL15, IL18, IL1A, IL1R1, IL20RB, IL27RA, IL6, IL6R, ILDR1, IMMT, INPP1, INPP4B, INPP5D, INSC, IP6K3, IQCK, IQGAP1, IRAK3, IRF2BP2, IRF6, IRS1, IRS2, IRX1, IRX2, IRX3, IRX5, ISL1, ITGA2, ITGA4, ITGA8, ITGA9, ITGB6, ITGB8, ITIH5, ITM2A, ITPR1, ITPR2, ITPR3, ITPRID2 (PMID 24935251)
- ITPRIP, JAG1, JAK1, JAKMIP1, JAZF1, JCAD, JMJD1C, JPH1, JPH4, JUN, KALRN, KANK4, KAT2B, KAZN, KBTBD11, KCNA2, KCNE1, KCNG1, KCNH5, KCNJ2, KCNJ8, KCNK1, KCNK5, KCNK6, KCNMB3, KCNQ1OT1, KCNQ4, KCNS3, KCNT2, KCNV1, KCTD1, KCTD12, KCTD18, KDELR2, KDELR3, KDM4C, KDM6A, KDSR, KIAA0040, KIAA0408, KIAA1217, KIAA1549L, KIAA1755, KICS2, KIDINS220, KIF16B, KIF1B, KIF21B, KIF3A, KIFAP3, KIRREL3, KISS1R, KIT, KITLG, KLF15, KLF6, KLF9, KLHDC1, KLHL14, KLHL21, KLHL29, KLHL4, KLHL41, KLHL8, KLK8, KLKB1, KLRG2, KRCC1, KREMEN1, KREMEN2, KRT18, KRT19, KRT222, KRT8, L1CAM, L1TD1, L3MBTL3, LACC1, LACTB, LAMA2, LAMA4, LAMC1, LAMC2, LAMP2, LARP1B, LARP7, LAYN, LBH, LCK, LDB2, LDB3, LDHA, LDLRAP1, LEF1, LGALS1, LGALS3, LGALS8, LGI1, LGR5, LHFPL1, LHFPL6, LHX8, LIFR, LIG4, LIMA1, LIMCH1, LINC00173, LINC00312, LINGO2, LIPA, LITAF, LMF1, LMO2, LMO4, LMO7, LNPEP, LNX1, LOH12CR2, LONP2, LONRF3, LPAR3, LPAR6, LPCAT1, LPCAT2, LPGAT1, LPP, LRCH1, LRCH2, LRP10, LRP11, LRP4, LRPPRC, LRRC17, LRRC34, LRRC4C, LRRC58, LRRC69, LRRC8C, LRRC8E, LRRFIP1, LRRK2, LRRN3, LRRN4, LRRTM1, LTB, LTBP1, LURAP1L, LY6K, LY75, LYN (PMID 24935251)
- LYPD6, LYPD6B, LYST, LZTS1, MACC1, MACIR, MAF, MAFB, MAFF, MAGEL2, MAGI2, MAL2, MAML3, MAN1A1, MAN1A2, MAN1C1, MANSC1, MAOA, MAP2, MAP2K6, MAP3K21, MAP3K4, MAP3K5, MAP3K6, MAP3K8, MAP4K4, MAP6, MAP7D2, MAPT, MARK1, MARVELD3, MATCAP2, MBD2, MBLAC2, MBNL1, MBNL2, MBNL3, MBOAT1, MBP, MCC, MCHR1, MCOLN3, MCTP1, MCTP2, MDFIC, MDGA2, MDH1, MDN1, ME1, MED13L, MED17, MEF2C, MEIS1, MEIS2, MEIS3P1, MEOX1, MET, METRNL, METTL8, MFAP3L, MFSD6, MGAT4A, MGST1, MGST2, MIA, MIA2, MICALL1, MICB, MICU3, MID1, MID1IP1, MIF, MIPOL1, MIR17HG, MIR205HG, MIR21, MITF, MKLN1, MKX, MLF1, MLLT3, MLPH, MME, MMP10, MMP16, MMP2, MMRN1, MN1, MNS1, MOCOS, MPC1, MPRIP, MPZ, MPZL1, MPZL2, MRPS14, MSRB3, MSTN, MSX1, MSX2, MTAP, MTDH, MTHFD1, MTHFD1L, MTHFD2L, MTR, MTRES1, MTSS1, MUC15, MUSTN1, MXI1, MXRA5, MYBL1, MYCBP2, MYCL, MYCN, MYCT1, MYLIP, MYLK, MYO10, MYO1B, MYO1D, MYO1E, MYO5B, MYO5C, MYO7A, MYO9A, MYOCD, MYOF, MYRIP, N4BP2L1, N4BP2L2, NAAA, NAALAD2, NABP1, NAIP, NAMPT, NANOS1, NANS, NAP1L5, NAPEPLD, NAT2, NAV1, NAV2, NAV3, NBAS, NBPF10, NBPF12, NCAM1, NCEH1 (PMID 24935251)
- NCOA7, NDFIP2, NDUFB6, NEAT1, NEDD4L, NEFH, NEFL, NEFM, NEGR1, NETO1, NEURL1B, NEXMIF, NF1, NFAT5, NFE2L2, NFE2L3, NGFR, NHS, NIBAN2, NID1, NID2, NIFK, NIPAL1, NIPAL2, NIT2, NLN, NME1, NME8, NMI, NMNAT2, NMRK1, NMT2, NMU, NOCT, NOG, NOL4, NOL4L, NOP16, NOTCH2NLA, PNP, NPFFR2, NPL, NPNT, NPPB, NPR3, NPTX2, NPY, NPY1R, NPY2R, NPY5R, NQO1, NQO2, NR2F1, NR3C1, NR4A2, NRARP, NRCAM, NRG3, NRIP1, NRK, NRP2, NRXN1, NRXN3, NSG1, NSMAF, NSUN6, NSUN7, NT5E, NTN1, NTNG2, NTS, NUDT11, NUDT13, NUDT4, NUDT6, NUP153, NUP58, NWD2, NXPE3, OAT, ODAD3, ODF2L, OFD1, OGFRL1, OLFM3, OLFML3, OLIG2, OLIG3, ONECUT2, OPCML, OPN3, OPRK1, ORAI2, OSBPL10, OSTF1, OTULINL, OVOL1, OVOL2, OXTR, P4HA2, PABPC1L, PABPC4L, PABPC5, PACSIN1, PADI2, PAG1, PAK3, PAK5, PALM2AKAP2, PALS2, PAPOLA, PAPPA, PAQR5, PAQR8, PAQR9, PARP14, PATJ, PAWR, PAX2, PAX3, PAX7, PBK, PCBP4, PCDH10, PCDH11Y, PCDH17, PCDH19, PCDH20, PCDH7, PCDH8, PCDH9, PCDHA9, PCGF5, PCK1, PCLO, PCNX1, PCOLCE, PCOLCE2, PCP4L1, PCSK1, PCYOX1L, PCYT1B, PDE10A, PDE11A, PDE4D, PDE4DIP, PDE8A, PDGFA, PDGFC, PDGFD (PMID 24935251)
- PDGFRA, PDIA5, PDK1, PDLIM1, PDLIM3, PDLIM4, PDPN, PDS5B, PDSS2, PDYN, PDZRN3, PEAK1, PEAR1, PELO, PENK, PERP, PEX11A, PF4V1, PFKP, PGAP1, PGCKA1, PGM1, PGM2L1, PGR, PHACTR3, PHF11, PHF14, PHLDA1, PHLDA2, PHLDB2, PID1, PIEZO2, PIK3AP1, PIK3C2A, PIPOX, PITX2, PJVK, PKM, PKP2, PLA2G12A, PLA2G2A, PLA2G4A, PLA2G7, PLA2R1, PLAAT1, PLAC1, PLAT, PLAU, PLCB1, PLCB4, PLCE1, PLCH1, PLCXD2, PLCXD3, PLD1, PLEKHA2, PLEKHA8, PLEKHF2, PLEKHH2, PLGLB2, PLK2, PLLP, PLOD2, PLOD3, PLP1, PLPP2, PLPPR4, PLS1, PLSCR1, PLSCR4, PLXDC1, PLXNA2, PLXNC1, PMP22, PMS1, PNMA2, PNMA8A, PNPLA3, PNPT1, POF1B, POLQ, POLR3G, POPDC1, POPDC3, POSTN, POU2F3, POU4F1, POU5F1P4, PPARA, PPARGC1A, PPIB, PPIC, PPIF, PPL, PPM1E, PPM1H, PPM1K, PPP1R13L, PPP1R14A, PPP1R14C, PPP1R17, PPP1R1A, PPP1R3B, PPP1R3C, PPP1R3D, PPP2R2A, PPP2R2C, PPP2R5C, PRAG1, PRCP, PRDM1, PRELP, PREX1, PRICKLE2, PRIM2, PRIMA1, PRKAA2, PRKCA, PRKCB, PRKCE, PRKCH, PRKD3, PRKDC, PRNP, PROK2, PROS1, PROX1, PRR16, PRRG1, PRRG4, PRRX1, PRSS12, PRSS35, PRSS8, PRTG, PRUNE2, PSD3, PSMB10, PSMB7, PSMB9, PSME4, PSMG1, PSTPIP2, PTER, PTGER3, PTGER4, PTGFR, PTGR3, PTGS1, PTGS2 (PMID 24935251)
- PTHLH, PTN, PTPDC1, PTPRB, PTPRE, PTPRK, PTX3, PURG, PUS7, PWRN1, PWWP2B, PWWP3B, PXK, PXYLP1, PYGL, QKI, RAB11FIP1, RAB11FIP2, RAB11FIP4, RAB13, RAB18, RAB20, RAB25, RAB27B, RAB29, RAB31, RAB33A, RAB37, RAB39B, RAB3C, RAB3GAP2, RAB3IP, RAB40B, RAB5A, RAB6B, RAB7B, RABGAP1L, RABGGTB, RAC2, RADX, RAG1, RAI2, RALGPS1, RALGPS2, RAPGEF2, RAPGEF6, RARRES1, RASA3, RASAL2, RASEF, RASGEF1A, RASGRP1, RASL11B, RASL12, RASSF2, RASSF6, RASSF9, RB1, RBM11, RBM24, RBM43, RBMS3, RBP1, RBPMS, RBPMS2, RCAN1, RECK, REEP1, REEP5, RELL1, RELN, REPS1, RERG, RET, RETREG1, REV3L, REXO2, RFLNB, RFTN1, RFTN2, RFX4, RGCC, RGS17, RGS2, RGS3, RGS5, RGS7, RHBDF1, RHEBL1, RHOBTB3, RHOJ, RHOQ, RHOU, RIC8B, RIF1, RIGI, RIMBP2, RIMS1, RIMS2, RIN2, RIOX2, RIPK4, RIPOR2, RIPPLY3, RLIM, RLN1, RLN2, RNASE4, RNASEL, RND3, RNF128, RNF144A, RNF144B, RNF150, RNF170, RNF182, RNF217, RNF43, RNFT1, ROCK2, ROPN1B, ROR1, ROR2, RORA, RORB, RPL22L1, RPL5, RPRM, RPRML, RPS24, RPS27, RPS6KA5, RRAGD, RRBP1, RRP15, RRS1, RSAD1, RSPO3, RTKN, RTN1, RTN2, RTN4, RUFY2, RUNDC3B, RUNX1T1, RUNX2, RXYLT1, S100A10, S100A11, S100A4 (PMID 24935251)
- S100A6, S100B, S1PR3, S1PR5, SAMD13, SAMD4A, SAP30L, SAPCD1, SAR1B, SASH1, SATB2, SBF2, SC5D, SCAPER, SCD5, SCFD1, SCFD2, SCG2, SCG3, SCGB3A2, SCIN, SCLT1, SCML1, SCN1A, SCN2B, SCN3A, SCN4B, SCN9A, SCNN1A, SCRG1, SDC4, SDCCAG8, SDR16C5, SEC16B, SEC22A, SEC24D, SELENOP, SEMA3C, SEMA3E, SEMA6A, SEPSECS, SEPTIN6, SERP1, SERPINB9, SERPINI1, SERTAD4, SERTM1, SETBP1, SETD5, SETD7, SEZ6, SFMBT2, SFN, SFXN1, SGK1, SGK3, SGMS2, SGPP1, SGPP2, SH2D4A, SH3GL2, SH3GL3, SH3KBP1, SH3PXD2A, SH3YL1, SHANK2, SHB, SHC4, SHE, SHFL, SHTN1, SIDT2, SIK1, SIMC1, SIPA1L2, SIRPA, SIRT4, SIX1, SKAP2, SLC10A4, SLC16A10, SLC16A14, SLC16A3, SLC16A4, SLC16A6, SLC16A7, SLC17A5, SLC18A2, SLC18B1, SLC19A3, SLC1A1, SLC1A3, SLC22A15, SLC25A12, SLC25A27, SLC25A30, SLC25A43, SLC25A46, SLC26A2, SLC27A2, SLC27A6, SLC2A1, SLC2A10, SLC2A12, SLC2A13, SLC2A3, SLC30A1, SLC30A10, SLC32A1, SLC35B3, SLC35D1, SLC35D3, SLC35F2, SLC35G2, SLC38A4, SLC39A8, SLC40A1, SLC41A2, SLC43A1, SLC44A5, SLC46A3, SLC4A11, SLC4A4, SLC5A12, SLC66A1LP, SLC6A15, SLC6A6, SLC7A10, SLC7A11, SLC7A2, SLC7A5, SLC8A1, SLCO4A1, SLCO4C1, SLCO6A1, SLF2, SLFN11, SLFN12, SLFN13, SLFN5, SLIT1, SLIT2, SLIT3, SLITRK1, SLITRK4, SLITRK5, SLITRK6, SLN, SMAD6, SMAD7 (PMID 24935251)
- SMAD9, SMAGP, SMARCA2, SMG7, SMIM43, SMIM8, SMOC2, SMPDL3A, SMTNL2, SMYD2, SNAI2, SNAP25, SNAP91, SNCA, SNCAIP, SNHG12, SNHG4, SNHG8, SNORA21, SNORD89, SNRPA1, SNRPN, SNX1, SNX10, SNX24, SNX5, SOBP, SOCS1, SOCS2, SOHLH2, SORBS1, SORBS2, SORCS1, SOSTDC1, SOWAHC, SOX10, SOX7, SOX8, SOX9, SP110, SP140L, SP3, SP5, SP6, SP8, SPAG1, SPATA13, SPATA22, SPATA31C2, SPHK1, SPINK1, SPINK2, SPINK5, SPINT1, SPIRE1, SPMIP4, SPOCK1, SPOCK3, SPP1, SPTLC3, U2SURP, SRGAP1, SRGAP2, SRPX, SRSF7, SSR1, SST, SSTR1, ST14, ST6GAL2, ST6GALNAC2, ST8SIA1, ST8SIA3, ST8SIA4, STAG1, STAP2, STARD13, STAT4, STAT6, STC1, STEAP1, STEAP1B, STEAP2, STEAP3, STK4, STMN2, STOM, STON1, STRA6, STRAP, STRN, STS, STT3B, STXBP1, STXBP5, STYK1, SULF1, SULT1A1, SULT1C2, SULT1C4, SULT4A1, SUPT20H, SUSD3, SUSD6, SVIL, SVIP, SYBU, SYCP2L, SYNCRIP, SYNE1, SYNGR1, SYNJ1, SYNJ2, SYNM, SYNPO2, SYT13, SYT14, SYT4, SYT9, SYTL4, TACSTD2, TAF1D, TAF4B, TAFA4, TAGLN, TAGLN2, TANC1, TANC2, TAOK3, TAP2, TARS1, TBC1D1, TBC1D12, TBC1D23, TBC1D30, TBC1D31, TBC1D32, TBC1D4, TBC1D8B, TBX2, TC2N, TCAF1, TCEAL2, TCERG1L, TCF12, TDRD6, TDRD7, TDRP, TENM1, TENM2 (PMID 24935251)
- TENM4, TENT5A, TENT5B, TENT5C, TES, TESC, TEX15, TEX19, TFAP2A, TFAP2B, TFAP2C, TFCP2L1, TFPI, TFPI2, TGFA, TGFB1I1, TGFB2, TGFBR1, TGFBR3, THAP2, THBS1, THBS2, THEM4, THNSL1, THRB, THSD7A, THSD7B, TIAM1, TIAM2, TIFA, TIGD7, TIMM8A, TIMP3, TJP2, TKTL1, TLCD4, TLR5, TMC5, TMC6, TMCC3, TMED8, TMEFF2, TMEM100, TMEM117, TMEM125, TMEM131L, TMEM132C, TMEM139, TMEM144, TMEM14A, TMEM154, TMEM169, TMEM170B, TMEM200B, TMEM237, TMEM255A, CDC50B, TMEM31, TMEM35A, TMEM38B, TMEM45A, TMEM51, TMEM59, TMEM64, TMF1, TMOD2, TMPRSS11E, TMPRSS2, TMT1A, TMTC1, TNC, TIPE1, TNFRSF10A, TNFRSF10C, TNFRSF11B, TNFRSF19, TNFRSF21, TNFSF11, TNFSF13B, TNIK, TNN, TNS1, TNS3, TOP6BL, TOR1AIP2, TOX, TOX2, TP63, TPD52L1, TRAPPC10, TRIB2, TRIL, TRIM14, TRIM25, TRIM33, TRIM38, TRIM6, TRIM69, TRIM9, TRIO, TRNP1, TRPA1, TRPM3, TRPM8, TRPS1, TSC22D2, TSHZ1, TSPAN2, TSPO, TSPYL5, TTC17, TTC29, TTC3, TTC39B, TTF2, TTLL5, TWIST1, TXNL1, UACA, UBASH3B, UBE2D3, UBE2Q2, UBL3, UBR5, UCHL3, UCHL5, UCP1, UFM1, UGGT2, UGP2, UGT2B28, UGT8, UNC5A, UNC5C, USP15, USP24, USP25, USP28, USP3, USP30, USP34, USP45, UTP20, UTRN, VAMP5, VAMP8, VANGL1, VASH2, VCAN, VEGFC (PMID 24935251)
- VGF, VGLL1, VGLL3, VIM, VPS13A, VPS13C, VPS13D, VPS8, VTCN1, VWCE, VWDE, WASF3, WDR17, WDR47, WFDC2, WIF1, WIPF1, WNT10B, WNT16, WNT3, WNT4, WNT5A, WNT6, WRNIP1, WSCD1, WT1, WWC1, WWTR1, XBP1, XCL1, XK, XKR4, XKRX, XPO7, XRCC5, XYLT1, YAP1, ZBTB46, ZC3H7B, ZC3H8, ZC3HAV1, ZC3HAV1L, ZCCHC24, ZCCHC7, ZDBF2, ZDHHC11, ZFAND5, ZFAND6, ZFHX3, ZFHX4, ZFP36L2, ZFP42, ZFP90, ZFPM2, ZHX2, ZIC1, ZIC3, ZKSCAN1, ZMAT1, ZMAT3, ZMYM6, ZMYND8, ZNF117, ZNF140, ZNF165, ZNF224, ZNF277, ZNF280A, ZNF284, ZNF311, ZNF365, ZNF385B, ZNF395, ZNF397, ZNF451, ZNF493, ZNF514, ZNF516, ZNF518B, ZNF521, ZNF529, ZNF594, ZNF600, ZNF610, ZNF658, ZNF702P, ZNF750, ZNF789, ZNF804A, ZNF818P, ZNF83, ZNRF3, ZYG11A (PMID 24935251)
- ACOX1, ACSL4, ACTA2, ADAMTS15, AFAP1, AK2, ANGPT2, APELA, ASAP1-IT1, ASNS, ATF3, B3GNT2, BIVM, BMP2, C11orf96, C8orf34-AS1, CACNA2D1, CADM1, CCM2L, CDH9, CDKN1C, CELF2, CEP85L, CHMP3, CLSTN2, COL6A3, CPEB2, CPED1, CRIPTO, CRLS1, CRTAP, DAG1, DPY19L1, EPB41L2, ERV9-1, ERVH48-1, ERVMER61-1, ESRG, FAM185BP, MIMS2, FER, FGFR3, FH, FKBP11, FOXC2, FRAS1, GLUL, GNL3L, GPATCH2L, GRP, GUCA1A, GUSBP1, GXYLT2, HIRA, HLA-DMA, HSD17B6, IFITM1, INAFM2, ITPRIPL2, IVNS1ABP, KANSL1, LINC00342, LINC00458, LINC01003, LINC01128, LYPD1, MAML2, MAP1LC3C, MAP3K20, MIDEAS, MIR181A2HG, MIR22HG, MIR3682, NAA25, NCBP2, NKD1, NTM, PDE3A, PFN2, PKDCC, PKIB, PLS3, POU5F1B, POU5F1P3, PPARGC1B, PPP2R1B, PRKAR1A, RAB30, RAB3D, RASSF3, RBFOX1, RREB1, S100A11P1, SHC1, SLC23A2, SLC5A3, SMAD4, SMG1P5, SNX18, SPIN4, SPSB4, SRRM4, SSUH2, ST3GAL6, STAU2, STIMATE-MUSTN1, SV2C, TAC1, TASOR2, TAX1BP3, TENT2, TNFRSF12A, TRA2A, TRMT9B, UBE2B, VDAC1, VHRT, ZCCHC17, ZFAS1, ZNF124, ZNF703 (PMID 26272509)
- ABI3BP, ADGRD1, AKAP12, C5orf46, CARMN, CCDC81, CCN1, CD274, CELSR3, CMAHP, COL4A6, CRYAB, CCN2, FABP4, FGD4, GPR19, HBEGF, HCN1, IGSF1, IL7R, INHBA, ITGA1, KRTAP2-3, LINC00597, LINC01013, LRRC32, MARCHF4, MELTF, MGARP, MIR4435-2HG, MT1E, MYOZ2, NCKAP5, NTN4, OR52K3P, PTPRF, RAB3B, SAMD3, SCAF11, SERPINE1, SPOCD1, SRGN, SUCNR1, TGM2, TLL1, TNNT1, TOM1L1, TPM1, TRPC6, UGCG, USP53, VIT, VMP1, ZMYM2 (PMID 26705709)
- ABCD3, BEND6, C8orf88, CADM2, CDKN3, CDX4, CEP70, CREM, DUBR, DUSP5P1, FMN1, HLA-DRA, HLA-F, HMGN5, HOXB-AS3, IMPG1, KIF6, LINC00491, LINC00960, LINC01361, LYZL6, MEIOC, MIGA1, NDST4, OLFML2A, PPID, PRKCQ, PRKCQ-AS1, PRKG1, PTGR1, SEMA3A, STAC, TMEM74, ZNF204P, ZNF215, ZNF599 (PMID 27188386)
- AAMDC, AFDN, APBA1, ARG2, ASMTL, ATP7A, CAPN11, CDK19, CYB5R1, DYRK3, EPB41, FAHD2A, FAM13A, GNAO1, HEYL, HRH3, KIF5C, KSR1, LRP1, MTMR7, MTRF1L, PHF3, RGL1, RIMS3, SMOX, ST3GAL5, TUBB2A, TUFT1, USH1C, UTY, WDR19 (PMID 28542535)
- CCN2, DHRS2, DNAJB1, H1-0, MAP1LC3B, ODC1, SAT1, TACC1 (PMID 19606018)
- GTPBP2, KLF5, LAMP3, PELI1, PIM1, SLC16A1 (PMID 20678512)
- CASP3, CDKN1A, DAPK1, DAPK2, TP53 (PMID 16865256)
- CCNH, CDKN2A, DIRAS3, DNM2, RAD9A (PMID 23770000)
- CLDN6, CLDN8, CLDN9, OCLN, TJP1 (PMID 18661270)
- AHR, CYP1A1, CYP1A2, CYP1B1 (PMID 12927368)
- CASZ1, ERRFI1, PIK3CD, RBP7 (PMID 17940511)
- CD14, CDKN2B, FAS, ITGAM (PMID 18718068)
- CEMIP2, FAM117A, NEU1 (PMID 33770205)
- DPP4, ITGB3, MYH9 (PMID 26238599)
- GCLC, HMOX1, NR4A1 (PMID 21319187)
- NANOG, PHC2, POU5F1 (PMID 22723015)
- ESR1, ESR2 (PMID 18092350)
- KDM4A, KDM4B (PMID 15927959)
- MIR135B, MIR196B (PMID 27570640)
- ABCC10 (PMID 12566991)
- ALB (PMID 25084468)
- ARHGAP45 (PMID 19096014)
- AZGP1 (PMID 18978557)
- BBC3 (PMID 21527555)
- CDKN1B (PMID 17431121)
- CNR2 (PMID 22262103)
- CST6 (PMID 19503093)
- CXADR (PMID 18618240)
- CXCL12 (PMID 19289100)
- DNAJB2 (PMID 24973648)
- FGF21 (PMID 22338096)
- FOLR1 (PMID 39237058)
- HPGD (PMID 19584167)
- IL12A (PMID 12470611)
- IL6ST (PMID 19223499)
- KLRA7 (PMID 16750269)
- LEP (PMID 17502362)
- LYZ (PMID 17000900)
- MUC4 (PMID 19127263)
- NFKBIA (PMID 15899819)
- NR5A1 (PMID 24709674)
- NRP1 (PMID 16330548)
- PDK4 (PMID 16757381)
- PTEN (PMID 17330857)
- RARB (PMID 15959780)
- RHOB (PMID 18047684)
- SLC1A2 (PMID 19924110)
- SLC25A1 (PMID 18706393)
- SLC39A6 (PMID 19887557)
- SLC5A5 (PMID 16954431)
- TGFB1 (PMID 16365456)
- TGFBR2 (PMID 15647279)
- TNFRSF10B (PMID 15964798)
- TNFSF9 (PMID 19759901)
- TSHR (PMID 17679169)
- UGT1A1 (PMID 30439556)

Trichostatin A results in decreased expression of mRNA:
- ABCA1, ABCA5, ABCC6, ABHD17B, ABHD6, ABI3BP, ABRAXAS1, ABTB3, ACTC1, ADA2, ADAM12, ADAMTS20, ADAMTS9, ADCY1, ADD2, ADGRL3, ADORA1, ADSS2, AFDN, AGBL1, AGBL2, AGFG1, AHSA2P, AIFM3, AK5, AKAP1, AKAP12, AKAP8, AKAP8L, AKAP9, AKIP1, AKT3, ALDH1A2, ALDH2, ALDH3A2, ALPK3, AMACR, AMDHD1, AMFR, AMIGO1, AMPH, ANK2, ANKRD13C, ANKRD35, ANKRD6, ANO5, ANOS1, AOAH, AOX1, AP1S2, AP5M1, APBA1, APPBP2, APPL2, AR, ARFGEF3, ARFIP1, ARG2, ARGLU1, ARHGAP15, ARHGAP24, ARHGAP35, ARHGAP5, ARHGEF4, ARHGEF7, ARID2, ARMC8, ARMH3, ARMH4, ARNT2, ARSG, ARX, ASB1, ASPH, ASPHD2, ASTN1, ATF1, ATF5, ATF7, ATL1, ATOH7, ATP2B1, ATP6AP1L, ATP8A1, ATP8A2, ATP9A, ATRX, ATXN7, ATXN7L1, AUTS2, B3GALNT1, B3GAT1, B3GAT2, B3GNT5, B4GALT4, B4GALT6, BAALC, BACH2, BARHL1, BBS10, BCL2L11, BCLAF1, BCO1, BCR, BDNF, BDP1, BEND4, BEND7, BEST4, BICD1, BMAL2, BMERB1, BPTF, BRAF, BTBD17, BTBD8, BUB1, C12orf75, C12orf76, C14orf39, HDIP1, C17orf100, C1GALT1C1, C1orf21, C1orf226, C1orf53, C1QTNF4, C22orf39, C22orf42, C2CD2, C2orf68, C2orf80, C5orf22, C6orf141, C8orf44, C8orf58, C8orf76, C9orf72, CA11, CA4, CAB39L, CACHD1, CACNA2D4, CADM3, CADM4, CADPS, CADPS2, CALB1, CALCOCO2, CAMK2N1 (PMID 24935251)
- CAMSAP3, CAPN6, CAPS2, CARF, CARS1, CASD1, CAVIN3, CBLB, CBX2, CBX5, CCDC110, CCDC136, CCDC171, CCDC28B, CCDC50, CCDC80, CCK, CCKBR, CCNE2, CCNG2, CCNT1, CCNYL1, CDC14A, CDC25C, CDC27, CDC40, CDC42EP3, CDC5L, CDCA2, CDH2, CDH4, CDH7, CDH8, CECR2, CELF5, CEMIP2, CENPV, CEP68, CEP70, CERK, CFAP263, CFAP97, CHD2, CHD6, CHI3L1, CHN1, CLCN2, CLDN1, CLEC18A, CLGN, CLIP1, CLIP3, CLN5, CLP1, CLTRN, CNIH4, CNKSR2, CNN3, CNOT2, CNOT3, CNOT4, CNPY1, CNTN2, CNTN6, CNTNAP2, CNTNAP3, COCH, COIL, COL4A6, COLGALT2, COQ7, COX11, CPNE2, CPNE3, CPT1C, CRB2, CRELD1, CRYBA1, CRYBA4, CSTF2T, CTDSPL2, CTNND2, CTTNBP2NL, CUL3, CUX2, CUZD1, CWC22, CXADR, CXCR4, CYB5B, CYBRD1, CYP26A1, CYP39A1, CYP4V2, DAB1, DAPK3, DAZAP2, DAZL, DCLK1, DCLK2, DCUN1D4, DDAH2, DDIT4L, DDX17, DDX25, DDX5, DDX6, DDX60, DEDD2, DENND11, DENND1A, DENND1B, DENND2A, DEPDC4, DGAT2, DGKB, DGKI, DHRSX, DHX30, DIABLO, DIDO1, DIPK1C, DKK1, DLG3, DLGAP1, DLGAP2, DLK1, DLL1, DMAC2L, DMRT3, DMRTA1, DNAJB9, DNAJC18, DNAJC24, DNALI1, DNASE1L1, DOCK8, DPP6, DPY19L2P2, DPYSL2, DPYSL3, DPYSL5, DRD4, DST, DUSP4, DYNC2H1, ECPAS, EDN1, EFEMP2, EFHB (PMID 24935251)
- EFHC1, EFR3B, EGF, EGLN3, EGR1, EGR2, EGR3, EHMT1, EID2B, EID3, EIF2AK4, EIF4E3, EIF4G3, EIF5, ELAVL1, ELAVL2, ELK4, ELL2, ELOVL2, ELOVL4, ELP4, EMILIN3, EML6, EMP1, EMSY, EMX2, EMX2OS, ENO2, ENO3, ENPP1, ENPP4, ENTPD4, ENTREP1, ENTREP2, EPB41L1, EPB41L5, EPC1, EPHA3, EPHA4, EPHA7, EPHB2, ERAP1, ERBB4, ERC2, ERLIN1, ESCO1, ESCO2, ETV1, ETV5, EVI5, EXD3, EXOC5, EXOC6, EXT1, EYA3, EZH1, F2RL2, F8, FAM107B, FAM117A, FAM124A, FAM131B, FAM149A, FAM168A, FAM171B, FAM174B, FAM20C, FAM221A, FAM76B, FANK1, FARP1, FAT4, FBLN7, FBN1, FBXL14, FBXL20, FBXO16, FBXO28, FBXO9, FCHSD2, FEZ1, FEZF2, FGF13, FGF2, FGF7P3, FGF8, FGF9, FHOD3, FILIP1, FJX1, FLRT2, FLRT3, FMN2, FNDC11, FNDC3A, FNDC5, FOXD3, FOXK1, FOXO6, FRMD4A, FRMD5, FRY, FRZB, FST, FUT9, FYB2, FZD2, FZD5, G2E3, GABPB1, GALNT10, GALNT12, GALNT16, GALNT17, GALP, GARIN1B, GARNL3, GATAD2B, GATM, GCNT1, GCNT4, GDPD1, GEM, GFRA1, GGA2, GIT2, GKAP1, GLCCI1, GLI2, GLIS2, GLIS3, GLT1D1, GLUD1, GLUD2, GMEB2, GNAI2, GNAZ, GNG12, GNG2, GOSR2, GPATCH2, GPC3, GPC4, GPC6, GPR153, GPR161, GPR19, GPR20, GPRASP3, GPRC5B (PMID 24935251)
- GRAMD1B, GRAMD1C, GREB1, GRIA3, GRIN2A, GRM3, GSAP, GSDME, GTF2A1, GTF2H1, GTF2H5, GTF2I, GTF2IRD1, GUCA1A, GULP1, H1-3, H1-4, H2AC6, H2BC12, H2BC12L, H2BC21, H2BC5, H3-3B, HCG11, HDGFL3, HEMK2, HES5, HESX1, HIF3A, HIP1, HK2, HMGCLL1, HMX2, HNRNPC, HNRNPH1, HNRNPLL, HNRNPR, HOMEZ, HS3ST3A1, HS3ST3B1, HSD17B1, HSD17B14, HSF2, HSPA13, HSPA5, HTATIP2, HTRA1, IDO1, IFT56, IFT57, IFT74, IGDCC4, IGSF21, IL17RD, IL1A, IL1RAPL1, IMMP1L, INAVA, ING3, ING5, INSM1, INTS4, INTS6, IPO11, IPO5, KLHL27, SNHG14, IRS4, IRX2, ITGA6, ITGA7, ITGB5, ITGB8, JADE1, JADE2, JAG1, JMJD1C, JPH3, JPT2, AJUBA, KAT5, KAT6A, KAT6B, KBTBD11, KBTBD4, KCMF1, KCNA1, KCNA5, KCNB1, KCND2, KCNG3, KCNH2, KCNH5, KCNH8, KCNJ13, KCNJ2, KCNJ4, KCNK10, KCNMA1, KCTD11, KCTD15, KCTD16, KDM4D, KDM5C, KIAA1671, KIAA1958, KIF13A, KIF26A, KIRREL1, KLHDC8A, KLHDC8B, KLHL13, KLHL14, KLHL24, KLHL42, KMT2A, KMT5B, KRTDAP, L3MBTL2, LAMB2P1, LANCL2, LARP4, CERS6, LCOR, LCTL, LEMD1, LEPR, LFNG, LGR4, LGR5, LHX2, LHX5, LIFR, LIM2, LIMCH1, LIN7A, LIX1, LLGL2, LMAN1, LMNB1, LMO1, LMO2, LMO3, LMO4, LPAR4, LPL, LRATD1, LRATD2, LRIG1, LRIG3 (PMID 24935251)
- LRP12, LRP2, LRRC20, LRRC3B, LRRC4, LRRC41, LRRC49, LRRC55, LRRC66, LRRC8B, LRRC8C, LRRN1, LSM14B, LSR, LTN1, LTO1, LYPD1, MAB21L2, MACROD2, MACROH2A1, MAGEE1, MAK, MALAT1, MAMDC2, MAOB, MAP2K6, MAP3K9, MAP4K5, MAP6, MAP7, MAP7D2, MAPDA, MAPK12, MAPKAPK2, MAPKBP1, MATN2, MBTD1, MCF2L, MCPH1, MCTP1, MCUB, SAXO6, ME3, MECOM, MED13, MED14, MED30, MED6, MEG3, MEGF10, MEIS1, MEPCE, MERTK, MEX3B, MFAP3L, MFGE8, MFNG, MGAT4A, MIAT, MIB2, MICAL1, MIER3, MKLN1, MLLT10, MMAA, MOB1A, MOB3B, MOCS2, MOSMO, MOV10, MRPL30, MSANTD4, MSI2, MSL1, MSRB3, MTA3, MYB, MYCL, MYCN, MYEF2, MYH2, MYLK, MYO10, MYO3B, KAT7, N4BP1, N4BP3, NAALAD2, NALF1, NANOS1, NAV1, NAV3, NBAS, NBL1, NBPF1, NCALD, NCAN, NCOA3, NDP, NECAB2, NECTIN2, NEDD9, NELL2, NEO1, NES, NEXMIF, NF1, NFASC, NFATC4, NIPA1, NIPBL, NIPSNAP1, NKAIN4, NKAPD1, NLGN1, NLK, NOS2, NOVA1, NPR2, NPY1R, NPY2R, NPY5R, NR2E1, NR2F2, NRCAM, NRG1, NRIP3, NRTN, NRXN2, NSD2, NSUN7, NT5DC1, NTF3, NTM, NTN4, NUCKS1, NUDT7, NUMA1, NUP153, NUP210, NXPE3, NXPH3, NXT2, OCLN, ODAD2, OGFOD1, OGFRL1, OLA1, OPN1SW, ORAI3 (PMID 24935251)
- ORM1, OSBP2, OSBPL2, OSBPL6, OSCP1, OTX1, P2RX4, PAFAH1B1, PAIP1, PAK3, PAMR1, PAPLN, PAPOLG, PAPSS2, PAQR9, PARD6B, PATZ1, PBX3, PBXIP1, PCBD1, PCDH17, PCDH18, PCDH19, PCDH7, PCDHB10, PCDHB14, PCDHB16, PCGF2, PCM1, PCMTD1, PCSK5, PCSK9, PDE10A, PDE9A, PDGFA, PDGFD, PDLIM5, PDLIM7, PDP1, PDZRN3, PEF1, PER2, PEX13, PEX19, PEX39, PGM5, PHACTR2, PHF14, PHF20L1, PHF23, PHF6, PHIP, PHOSPHO2, PHTF1, PHTF2, PHYKPL, PIAS1, PIGL, PIGW, PIK3CA, PIK3R1, PIP5K1B, PITPNC1, PITPNM3, PLAGL1, PLAGL2, PLCH1, PLCL2, PLD5, PLEKHA3, PLEKHM3, PLPP4, PLPP5, PLPPR4, PLXDC2, PLXNC1, PNMA2, PNMA8A, PON1, POPDC3, POU2F1, POU3F1, POU3F2, POU4F1, PPFIBP2, PPM1A, PPP1R3E, PPP1R9A, PPP4R3B, PPP4R4, PRDM10, PRDM14, PRDM16, PRICKLE1, PRKAR2B, PROCA1, PROK2, PRR5L, PRSS23, PRUNE2, PRXL2A, PSEN1, PSMB9, PSMC2, PSTK, PTGDR, PTGS1, PTK2, PTPN13, PTPN5, PTPRA, PTPRN2, PTX3, PURG, PWWP2A, PXK, QKI, QSER1, QTMAN, RAB2A, RAB30, RAB33A, RAB39B, RAB3IP, RAB6B, RAD18, RAD54B, RALGPS1, RARRES1, RASA2, RASSF4, RASSF8, RAX, RBAK, RBBP6, RBM24, RBM26, RBM39, RBM8A, RC3H1, RC3H2, RCAN2, RDM1, REEP6, RERE, RFESD, RFFL, RFPL2, RFTN1, RFX3 (PMID 24935251)
- RGMB, RGS17, RHNO1, RHOBTB3, RHOH, RHOU, RIMKLB, RIPPLY1, RIT1, RLN1, RMC1, RMP64, RMST, RND1, RND2, RNF130, RNF175, RNF182, RNF32, RNF32-DT, RNFT2, RNGTT, RO60, ROBO1, ROBO2, RPA1, RPAP3, RPL31, RPL37, RPS15A, RPS23, RRAGD, RRP15, RSBN1, RSPO2, RTN1, RTN3, RTN4RL1, RUFY2, RWDD2A, RYR3, S1PR1, S1PR3, SALL1, SALL2, SALL3, SALL4, SAMHD1, SCAPER, SCCPDH, SCD5, SCUBE2, SCUBE3, SCYL2, SDC2, SDK2, SEC24A, SEMA3A, SEMA4D, SEMA5A, SEMA6D, SENP1, SENP6, SENP8, SERAC1, SERP2, SERPINF1, SETD1B, SFRP1, SFRP2, SRSF1, SGCB, SGCE, SGMS2, SH3GL2, SHISA2, SHISAL1, SIM2, SINHCAF, SIX3, SKA2, SLAIN1, SLAIN2, SLC11A2, SLC16A10, SLC16A14, SLC16A9, SLC1A2, SLC1A6, SLC25A52, SLC35E2A, SLC35G1, SLC39A6, SLC4A7, SLC67A2, SLC6A10PB, SLC6A8, SLC7A3, SLC7A8, SLC9B2, SLF1, SMAD1, SMAD2, SMAD9, SMARCE1, SMIM10L2A, SMIM14, SMOC1, SMURF2, SNAP91, SNRPE, SNTB1, SNTG2, SNX25, SOBP, SOCS3, SOCS4, SOHLH2, SON, SORBS2, SORCS1, SORCS2, SORD, SORL1, SORT1, SOS2, SOX1, SOX11, SOX2, SOX2-OT, SOX3, SP4, SPAG9, SPAST, SPATA6, SPRED2, SPRY1, SRPRA, SRSF6, SS18L2, SSPN, SSX2IP, ST20-AS1, ST6GALNAC5, ST7L, ST8SIA2, STAG3L4, STAT5B, STC2, STK32A (PMID 24935251)
- STK4, STN1, STON1, STON2, STOX1, STRIP2, STXBP4, STXBP6, STYX, SULF1, SUMO3, SUSD5, SV2A, SYNCRIP, SYNE2, SYT1, SYT11, SYT17, SYT9, SYTL2, SYTL5, TAF9B, TAGLN3, TAL2, TAOK1, TBC1D15, TBC1D30, TBC1D9, TBL1XR1, TCAIM, TCF3, TCIM, TDRD7, TDRKH, TEAD1, TEKT2, TENT5A, TET2, TGFB2, TGFBI, TGIF1, THADA, THAP2, THAP9, THBS1, THBS4, THNSL1, THSD7A, TIGD1, TIGD3, TIGD4, TIMP3, TLE4, TLK1, TLK2, TM7SF2, TMC7, TMCC1, TMED4, TMEFF2, TMEM106B, TMEM121B, TMEM130, TMEM132C, TMEM158, TMEM169, TMEM170B, TMEM178A, TMEM255A, TMEM35A, TMEM47, TMEM68, TMEM74, TMEM88, TMEM98, TMSB15A, TMTC1, TMTC2, TMTC4, TNFRSF11A, TNNI3, TNRC6C, TOX3, TP53BP1, TPBG, TPD52, TPR, TRBC1, TRDMT1, TRERF1, TRIB1, TRIB2, TRIM23, TRIM36, TRIM59, TRPC4, TRPM3, TRPM8, TRUB1, TSHZ2, TSHZ3, TSPAN11, TSPAN18, TSPAN2, TSPAN33, TSPAN5, TSPOAP1, TTC23, TTLL6, TTYH1, TVP23A, TWF1, UBE2E1, UBE2H, UBE3D, UBR1, UBTF, UGP2, UNC119, UNC5A, UNC5D, UNKL, USP44, USP47, USP49, USP9X, VAMP1, VAPB, VASH1, VAT1L, VAV3, VCAM1, VIRMA, VLDLR, VPS50, VRK2, VSIG1, VSNL1, VWDE, WAC, WASF1, WASF3, WDFY1, WDR33, WDR59, WDR74, WIPF1, WIPF2, WNK1, WNK3 (PMID 24935251)
- WNT2B, WNT5A, WNT5B, WSCD1, XDH, XIAP, XK, XYLT1, YOD1, YPEL1, YPEL2, ZBTB1, ZBTB10, ZBTB16, ZBTB2, ZBTB21, ZBTB26, ZBTB6, ZC3H11A, ZC3H12C, ZCCHC18, ZDHHC2, ZEB1, ZFHX4, ZFP14, ZFP2, ZFP36L2, ZFPM2, ZFR, ZFX, ZIC1, ZIC5, ZKSCAN3, ZMYM5, ZMYND11, ZNF10, ZNF101, ZNF148, ZNF19, ZNF20, ZNF214, ZNF219, ZNF271P, ZNF280A, ZNF280B, ZNF280D, ZNF287, ZNF354C, ZNF385B, ZNF385D, ZNF397, ZNF436, ZNF436-AS1, ZNF44, ZNF441, ZNF501, ZNF503, ZNF512, ZNF518B, ZNF521, ZNF529, ZNF532, ZNF555, ZNF608, ZNF638, ZNF644, ZNF658, ZNF660, ZNF678, ZNF706, ZNF709, ZNF763, ZNF77, ZNF784, ZNF789, ZNF93, ZPLD1, ZSCAN16, ZSCAN23, ZSCAN31, ZSCAN9, ZSWIM5, ZXDC (PMID 24935251)
